Possible Homo sapiens genes, matched automatically to the figure's text: MAPK1, MAPK3, MAPK11, MAPK12, MAPK13, MAPK14, MAPK8, MAPK9, MAPK10, PRKAR1A, PRKAR1B, PRKAR2A, PRKAR2B, PRKACA, PRKACB, PRKACG, SRPX2, UBE2A, UBE2B, UBE2D2, UBE2L1, CDC34, UBE2K, AKR1B1, FDXR, APLNR, RBBP8, RIMS1, AMD1

Caption: Schematic representation of the signal transduction and metabolic pathways involved in the Ustilaginomycetes multicellular growth. Several authors have suggested that the mitogen-activated protein kinase (MAPK) and cyclic AMP (cAMP)/protein kinase A (PKA) pathways are necessary for mycelium development (a simple multicellular structure observed in Ustilaginomycetes) (reviewed by References [,,,]). Polyamines, especially spermidine, are essential for the expression of the genes involved in the multicellular growth and the response to stress conditions [,,,]. Although the Rim pathway is not involved in the fungal multicellular growth, it is required to sense stressful environmental conditions such as pH [,,], which is one of the most important inducers of multicellular growth in Ustilaginomycetes [,].
Paper: Molecular Mechanisms Involved in the Multicellular Growth of Ustilaginomycetes. Domingo Martínez-Soto, et al. Microorganisms. 2020 Jul;8(7):1072. PMC7409079, F1
Pathway figure: Signal transduction and metabolic pathways involved in the Ustilaginomycetes multicellular growth
